# L10_leader regulon

Organism: Thermosipho africanus TCF52B
Source: RegPrecise 3
Regulator type: RNA regulatory element
Size: 2 genes in 1 operons
Method: comparative genomics reconstruction; positions are relative to the first gene's start codon

Regulated operons:
- rplJ-rplL. Element: TGGTAAAATTTAGTC... at -142 (score 34.2). Genes: rplJ (THA_1347): LSU ribosomal protein L10p (P0); rplL (THA_1346): LSU ribosomal protein L7/L12 (P1/P2).

Biological process: Ribosome biogenesis
Regulator family: RF00557
Regulog: L10_leader - Thermotogales
